WNT7A
Organism: Homo sapiens
Protein name: Protein Wnt-7a

Receptors in cell-cell communication lists:
FZD5 (Frizzled-5): listed by Baccin 2019 (via LIANA), CellCall (via LIANA), CellPhoneDB (via LIANA), CellTalkDB, ConnectomeDB2025, EMBRACE (via LIANA), HPMR (via LIANA), LRdb, NicheNet v1, NicheNet v2, OmniPath ligrecextra, Pavlicev 2017, Qiao 2014, Ramilowski 2015, Raredon 2019, connectomeDB2020, iTALK; secreted ligand; literature supported; stimulation; WNT; PMID 12857724, 18230341, 28733458, 18567805, 23331499
FZD9 (Frizzled-9): listed by Baccin 2019 (via LIANA), CellCall (via LIANA), CellPhoneDB (via LIANA), CellTalkDB, ConnectomeDB2025, EMBRACE (via LIANA), LRdb, NicheNet v1, NicheNet v2, OmniPath ligrecextra, Pavlicev 2017, Qiao 2014, Ramilowski 2015, connectomeDB2020, iTALK; secreted ligand; inferred from the human pair; literature supported; predicted; stimulation; PMID 15705594
FZD10 (Frizzled-10): listed by Baccin 2019 (via LIANA), CellCall (via LIANA), CellTalkDB, ConnectomeDB2025, EMBRACE (via LIANA), LRdb, NicheNet v1, NicheNet v2, OmniPath ligrecextra, Pavlicev 2017, Ramilowski 2015, connectomeDB2020, iTALK; secreted ligand; literature supported; predicted; stimulation; PMID 26198319, 32196115, 18567805, 12857724
LRP6 (Low-density lipoprotein receptor-related protein 6): listed by CellCall (via LIANA), CellTalkDB, ConnectomeDB2025, EMBRACE (via LIANA), LRdb, NicheNet v1, NicheNet v2, OmniPath ligrecextra, Ramilowski 2015, iTALK; putative; predicted; stimulation; PMID 12857724, 20713706, 30304675, 15578921
FZD1+LRP6: listed by CellCall (via LIANA), CellChatDB (via LIANA), CellChatDB v2, Cellinker (via LIANA), ICELLNET v2, LIANA consensus, OmniPath ligrecextra; WNT signalling; secreted signaling; KEGG: hsa04310; Wnt pathway; PMID 23209147, 28733458
FZD10+LRP6: listed by CellCall (via LIANA), CellChatDB (via LIANA), CellChatDB v2, Cellinker (via LIANA), ICELLNET v2, LIANA consensus, OmniPath ligrecextra; WNT signalling; secreted signaling; KEGG: hsa04310; Wnt pathway; PMID 23209147, 18567805, 20227380
FZD5+LRP6: listed by CellCall (via LIANA), CellChatDB (via LIANA), CellChatDB v2, Cellinker (via LIANA), ICELLNET v2, LIANA consensus, OmniPath ligrecextra; WNT signalling; secreted signaling; KEGG: hsa04310; Wnt pathway; PMID 23209147, 24032637, 35303793, 12857724
FZD7+LRP6: listed by CellCall (via LIANA), CellChatDB (via LIANA), CellChatDB v2, Cellinker (via LIANA), ICELLNET v2, LIANA consensus, OmniPath ligrecextra; WNT signalling; secreted signaling; KEGG: hsa04310; Wnt pathway; PMID 23209147, 28733458
FZD8+LRP6: listed by CellCall (via LIANA), CellChatDB (via LIANA), CellChatDB v2, Cellinker (via LIANA), ICELLNET v2, LIANA consensus, OmniPath ligrecextra; WNT signalling; secreted signaling; KEGG: hsa04310; Wnt pathway; PMID 23209147, 28733458
FZD9+LRP6: listed by CellCall (via LIANA), CellChatDB (via LIANA), CellChatDB v2, Cellinker (via LIANA), ICELLNET v2, LIANA consensus, OmniPath ligrecextra; WNT signalling; secreted signaling; KEGG: hsa04310; Wnt pathway; PMID 23209147, 15705594
FZD1 (Frizzled-1): listed by CellCall (via LIANA), ConnectomeDB2025, Kirouac 2010 (via LIANA), NicheNet v1, OmniPath ligrecextra, connectomeDB2020; secreted ligand; predicted; stimulation; PMID 28733458
FZD1+LRP5: listed by CellCall (via LIANA), CellChatDB (via LIANA), CellChatDB v2, ICELLNET v2, LIANA consensus, OmniPath ligrecextra; WNT signalling; secreted signaling; KEGG: hsa04310; Wnt pathway; PMID 23209147, 28733458
FZD10+LRP5: listed by CellCall (via LIANA), CellChatDB (via LIANA), CellChatDB v2, ICELLNET v2, LIANA consensus, OmniPath ligrecextra; WNT signalling; secreted signaling; KEGG: hsa04310; Wnt pathway; PMID 23209147, 18567805
FZD2+LRP6: listed by CellCall (via LIANA), CellChatDB (via LIANA), CellChatDB v2, Cellinker (via LIANA), LIANA consensus, OmniPath ligrecextra; WNT signalling; secreted signaling; KEGG: hsa04310; PMID 23209147
FZD3+LRP6: listed by CellCall (via LIANA), CellChatDB (via LIANA), CellChatDB v2, Cellinker (via LIANA), LIANA consensus, OmniPath ligrecextra; WNT signalling; secreted signaling; KEGG: hsa04310; PMID 23209147
FZD4+LRP6: listed by CellCall (via LIANA), CellChatDB (via LIANA), CellChatDB v2, Cellinker (via LIANA), LIANA consensus, OmniPath ligrecextra; WNT signalling; secreted signaling; KEGG: hsa04310; PMID 23209147
FZD5+LRP5: listed by CellCall (via LIANA), CellChatDB (via LIANA), CellChatDB v2, ICELLNET v2, LIANA consensus, OmniPath ligrecextra; WNT signalling; secreted signaling; KEGG: hsa04310; Wnt pathway; PMID 23209147, 24032637, 35303793
FZD6+LRP6: listed by CellCall (via LIANA), CellChatDB (via LIANA), CellChatDB v2, Cellinker (via LIANA), LIANA consensus, OmniPath ligrecextra; WNT signalling; secreted signaling; KEGG: hsa04310; PMID 23209147
FZD7+LRP5: listed by CellCall (via LIANA), CellChatDB (via LIANA), CellChatDB v2, ICELLNET v2, LIANA consensus, OmniPath ligrecextra; WNT signalling; secreted signaling; KEGG: hsa04310; Wnt pathway; PMID 23209147, 28733458
FZD8+LRP5: listed by CellCall (via LIANA), CellChatDB (via LIANA), CellChatDB v2, ICELLNET v2, LIANA consensus, OmniPath ligrecextra; WNT signalling; secreted signaling; KEGG: hsa04310; Wnt pathway; PMID 23209147, 28733458
FZD9+LRP5: listed by CellCall (via LIANA), CellChatDB (via LIANA), CellChatDB v2, ICELLNET v2, LIANA consensus, OmniPath ligrecextra; WNT signalling; secreted signaling; KEGG: hsa04310; Wnt pathway; PMID 23209147, 15705594
FZD2+LRP5: listed by CellCall (via LIANA), CellChatDB (via LIANA), CellChatDB v2, LIANA consensus, OmniPath ligrecextra; WNT signalling; secreted signaling; KEGG: hsa04310; PMID 23209147
FZD3+LRP5: listed by CellCall (via LIANA), CellChatDB (via LIANA), CellChatDB v2, LIANA consensus, OmniPath ligrecextra; WNT signalling; secreted signaling; KEGG: hsa04310; PMID 23209147
FZD4+LRP5: listed by CellCall (via LIANA), CellChatDB (via LIANA), CellChatDB v2, LIANA consensus, OmniPath ligrecextra; WNT signalling; secreted signaling; KEGG: hsa04310; PMID 23209147
FZD6+LRP5: listed by CellCall (via LIANA), CellChatDB (via LIANA), CellChatDB v2, LIANA consensus, OmniPath ligrecextra; WNT signalling; secreted signaling; KEGG: hsa04310; PMID 23209147
FZD7 (Frizzled-7): listed by ConnectomeDB2025, NicheNet v1, NicheNet v2, Pavlicev 2017, Qiao 2014; predicted; PMID 28733458, 36420144
ADGRA2 (Adhesion G protein-coupled receptor A2): listed by Cellinker (via LIANA), ConnectomeDB2025, LIANA consensus; PMID 28289266, 30304675
LDLR (Low-density lipoprotein receptor): listed by CellPhoneDB (via LIANA), CellTalkDB, LIANA consensus; PMID 32103204
RECK (Reversion-inducing cysteine-rich protein with Kazal motifs): listed by CellTalkDB, ConnectomeDB2025, LIANA consensus; PMID 30304675
FZD4 (Frizzled-4): listed by ConnectomeDB2025, NicheNet v1; predicted; PMID 27458145, 30304675
LRP5 (Low-density lipoprotein receptor-related protein 5): listed by ConnectomeDB2025, NicheNet v1; predicted; PMID 30304675
ADGRA2+RECK+FZD5+LRP5: listed by ICELLNET v2; Wnt pathway; PMID 30026314
ADGRA2+RECK+FZD5+LRP6: listed by ICELLNET v2; Wnt pathway; PMID 30026314
CER1 (Cerberus): listed by CellPhoneDB v5; Signaling by WNT inhibition; ligand-ligand; inhibitory; PMID 10067895
FRZB (Secreted frizzled-related protein 3): listed by CellPhoneDB v5; Signaling by WNT inhibition; ligand-ligand; inhibitory; PMID 12775774
FZD3 (Frizzled-3): listed by NicheNet v1; predicted
FZD6 (Frizzled-6): listed by ConnectomeDB2025; PMID 24873871
FZD8 (Frizzled-8): listed by ConnectomeDB2025; PMID 28733458, 30304675
LRP5+FZD1: listed by CellPhoneDB v5; Signaling by WNT; ligand-receptor; PMID 24532711
LRP5+FZD10: listed by CellPhoneDB v5; Signaling by WNT; ligand-receptor; PMID 24532711
LRP5+FZD2: listed by CellPhoneDB v5; Signaling by WNT; ligand-receptor; PMID 24532711
LRP5+FZD3: listed by CellPhoneDB v5; Signaling by WNT; ligand-receptor; PMID 24532711
LRP5+FZD4: listed by CellPhoneDB v5; Signaling by WNT; ligand-receptor; PMID 24532711
LRP5+FZD5: listed by CellPhoneDB v5; Signaling by WNT; ligand-receptor; PMID 24032637
LRP5+FZD6: listed by CellPhoneDB v5; Signaling by WNT; ligand-receptor; PMID 24532711
LRP5+FZD7: listed by CellPhoneDB v5; Signaling by WNT; ligand-receptor; PMID 24532711
LRP5+FZD8: listed by CellPhoneDB v5; Signaling by WNT; ligand-receptor; PMID 24532711
LRP5+FZD9: listed by CellPhoneDB v5; Signaling by WNT; ligand-receptor; PMID 24532711
LRP6+FZD1: listed by CellPhoneDB v5; Signaling by WNT; ligand-receptor; PMID 24532711
LRP6+FZD10: listed by CellPhoneDB v5; Signaling by WNT; ligand-receptor; PMID 24532711
LRP6+FZD2: listed by CellPhoneDB v5; Signaling by WNT; ligand-receptor; PMID 24532711
LRP6+FZD3: listed by CellPhoneDB v5; Signaling by WNT; ligand-receptor; PMID 24532711
LRP6+FZD4: listed by CellPhoneDB v5; Signaling by WNT; ligand-receptor; PMID 24532711
LRP6+FZD5: listed by CellPhoneDB v5; Signaling by WNT; ligand-receptor; PMID 24032637
LRP6+FZD6: listed by CellPhoneDB v5; Signaling by WNT; ligand-receptor; PMID 24532711
LRP6+FZD7: listed by CellPhoneDB v5; Signaling by WNT; ligand-receptor; PMID 24532711
LRP6+FZD8: listed by CellPhoneDB v5; Signaling by WNT; ligand-receptor; PMID 24532711
LRP6+FZD9: listed by CellPhoneDB v5; Signaling by WNT; ligand-receptor; PMID 24532711
ROR2 (Tyrosine-protein kinase transmembrane receptor ROR2): listed by NicheNet v1; predicted
SFRP1 (Secreted frizzled-related protein 1): listed by CellPhoneDB v5; Signaling by WNT inhibition; ligand-ligand; inhibitory; PMID 12775774
SFRP2 (Secreted frizzled-related protein 2): listed by CellPhoneDB v5; Signaling by WNT inhibition; ligand-ligand; inhibitory; PMID 12775774
SFRP4 (Secreted frizzled-related protein 4): listed by CellPhoneDB v5; Signaling by WNT inhibition; ligand-ligand; inhibitory; PMID 12775774
SFRP5 (Secreted frizzled-related protein 5): listed by CellPhoneDB v5; Signaling by WNT inhibition; ligand-ligand; inhibitory; PMID 12775774
WIF1 (Wnt inhibitory factor 1): listed by CellPhoneDB v5; Signaling by WNT inhibition; ligand-ligand; inhibitory; PMID 12775774